Curated chemical-gene interactions, Comparative Toxicogenomics Database
Organism: Mus musculus

The compound results in increased activity of protein:
- Trpc6 (PMID 11179201)

Interactions in context:
- ADORA2A protein affects the reaction [[Enkephalin, Ala(2)-MePhe(4)-Gly(5)- binds to OPRM1 protein] which results in increased activity of the compound] (PMID 14756803)
- GNAI1 protein binds to the compound (PMID 29748632)
- GNAI3 protein binds to the compound (PMID 29748632)
- GNAO1 protein binds to the compound (PMID 29748632)
- GNAS protein binds to the compound (PMID 29748632)
- GNAZ protein binds to the compound (PMID 29748632)
- [Enkephalin, Ala(2)-MePhe(4)-Gly(5)- binds to OPRM1 protein] which results in increased activity of the compound (PMID 14756803)

Effects on cell and tissue processes:
- the compound results in increased cAMP biosynthetic process, in Vomeronasal Organ (PMID 9243606)

Compound: Guanosine 5'-O-(3-Thiotriphosphate) (MeSH D016244)
